Growth and developmental processes

Organism: Oryza sativa
Source: Plant Reactome R-OSA-9030769; GO: developmental process (GO:0032502)

Contains the pathways:
- Reproductive structure development
- Vegetative structure development

Members (sub-pathways included) (539): 4CL4, A3A4X1, ADL1, AFB2, AGPL1, AGPL2, AGPL3, AGPL4, AGPS1, AGPS2, AP2-1, AP2-3, AP25, AP37, ARF1, ARF11, ARF12, ARF13, ARF14, ARF15, ARF16, ARF17, ARF18, ARF19, ARF2, ARF22, ARF23, ARF24, ARF3, ARF4, ARF7, ARF9, ASB1, B3XYC4, BHLH154, BKI1, BSK1-2, BSL1, BSL2, BURP13, BZR1, BZR2, BZR4, C6, CDKB2, CIN2, CINV1, CIPK3, CLF, CO3, CP1, CR4, CRL1, CSLD1, CSLD4, CYCB1-1, CYP78A11, DEP1, DEX1, DL, DLT, DOF3, DPE1, DPW, DTM1, EAT1, EHD1, EHD2, EHD3, EL5.1, EXPA17, Ehd1, FH1, FL, FSM, FZP, G1L5, GA2OX3, GAMYB, GAMYB-like1, GAMYBL1, GATB, GCD1, GF14A, GF14B, GF14C, GF14D, GF14E, GF14F, GF14G, GF14H, GHD7, GI, GIF1, GLU3, GNA1, GPA3, GRF10, GRF4, GRF6, GS5, GW2, GW7, HAL3, HAZ1, HD1, HD16, HD3A, HD3B, HD5, HD6, HDR1, HIP1, IAA10, IAA11, IAA13, IAA17, IAA18, IAA19, IAA2, IAA20, IAA21, IAA25, IAA27, IAA3, IAA30, IAA4, IAA5, IAA6, IAA7, IAA8, IAA9, IBH1, IDS1, ISA1, ISA2, ISA3, JMJ706, KRP1, KRP3, LAC13, LAX1, LF, LFL1, LIC, LOC107275668, LOC107275894, LOC107275987, LOC107276048, LOC107276154, LOC107276289, LOC4324465, LOC4324983, LOC4325001, LOC4325164, LOC4325864, LOC4325939, LOC4326957, LOC4327431, LOC4327533, LOC4327547, LOC4328443, LOC4328856, LOC4329065, LOC4329532, LOC4329672, LOC4330130, LOC4330328, LOC4330517, LOC4330574, LOC4330816, LOC4331448, LOC4331746, LOC4331874, LOC4332058, LOC4332059, LOC4332923, LOC4333525, LOC4333973, LOC4334010, LOC4334140, LOC4334141, LOC4334634, LOC4335042, LOC4335790, LOC4335981, LOC4336076, LOC4336518, LOC4336523, LOC4336762, LOC4336777, LOC4336857, LOC4337192, LOC4337309, LOC4337353, LOC4337873, LOC4337884, LOC4338011, LOC4338067, LOC4338629, LOC4338842, LOC4338861, LOC4339426, LOC4340170, LOC4340565, LOC4340567, LOC4340580, LOC4341718, LOC4341736, LOC4342047, LOC4342117, LOC4342175, LOC4342187, LOC4342214, LOC4343299, LOC4343736, LOC4343837, LOC4343840, LOC4343951, LOC4344049, LOC4344832, LOC4345929, LOC4346016, LOC4346068, LOC4346133, LOC4346134, LOC4346292, LOC4346973, LOC4347031, LOC4347213, LOC4347517, LOC4348574, LOC4349074, LOC4349499, LOC4349716, LOC4349798, LOC4350002, LOC4350197, LOC4350790, LOC4350915, LOC4351432, LOC4352818, LOC9266624, LOC9268881, LOC9269572, LOC9269602, LOC9271572, LOC_OS01G37800.1, LOC_OS05G35290, LOC_OS06G35814.1, LOC_OS07G09220.1, LOC_Os01g13520, LOC_Os01g49390, LOC_Os02g52230, LOC_Os02g56580, LOC_Os03g08850, LOC_Os03g10770, LOC_Os08g05820, LOC_Os08g33300, LOC_Os09g23820, LOC_Os09g29930, LOC_Os10g36390, LOC_Os11g41640, LOC_Os12g04000, LOG, MADS1, MADS13, MADS14, MADS15, MADS16, MADS17, MADS2, MADS29, MADS3, MADS34, MADS4, MADS50, MADS51, MADS56, MADS58, MADS6, MADS7, MADS8, MPK1, MPK5, MSP1, MYB80, MYC2, Myb80, NAL1, OJ1047_C01.22, ORK1, OSH1, OSK4, OST48, Os01g0111500, Os01g0126600, Os01g0252900, Os01g0626400, Os01g0656400, Os01g0691700, Os01g0720600, Os01g0797600, Os01g0802700, Os01g0825000, Os01g0856500, Os01g0856900, Os01g0898300, Os01g0921200, Os01g0965400, Os02g0121300, Os02g0152500, Os02g0202400, Os02g0224200, Os02g0293300, Os02g0610500, Os02g0710300, Os02g0715000, Os02g0743400, Os02g0771100, Os02g0787300, Os03T0368300, Os03g0112700, Os03g0123300, Os03g0132800, Os03g0167600, Os03g0167700, Os03g0169600, Os03g0328000, Os03g0358900, Os03g0407400, Os03g0639300, Os03g0681800, Os03g0711100, Os03g0712700, Os03g0725400, Os03g0763000, Os03g0776000, Os03g0810100, Os03g0818800, Os03g0825700, Os03g0844500, Os04T0583600, Os04g0395600, Os04g0624600, Os04g0645100, Os05g0150500, Os05g0160300, Os05g0187500, Os05g0380300, Os05g0458600, Os05g0494100, Os05g0551700, Os05g0597100, Os06g0136900, Os06g0181700, Os06g0191300, Os06g0232300, Os06g0256500, Os06g0287700, Os06g0367100, Os06g0476200, Os06g0496400, Os06g0563300, Os07T0104500, Os07T0638600, Os07g0102300, Os07g0143200, Os07g0211700, Os07g0412100, Os07g0447800, Os07g0497100, Os07g0523600, Os07g0563300, Os07g0603300, Os07g0603700, Os07g0667300, Os08T0509600, Os08g0154600, Os08g0187800, Os08g0456600, Os08g0556900, Os09g0284200, Os09g0306800, Os09g0307800, Os09g0410500, Os09g0475400, Os09g0540800, Os10g0122600, Os10g0189100, Os10g0476600, Os10g0571300, Os11g0117500, Os11g0137000, Os11g0141000, Os11g0152500, Os11g0515500, Os12g0529400, Os12g0533500, Os12g0589000, Os12g0610200, OsASL1, OsCLE402, OsIPT2, OsIPT3, OsPUL, OsSBE4, PDIL1-1, PHN1, PHT1-4, PHYB, PIL13, PIN1A, PIN1B, PIN1C, PIN1D, PIN1a, PIN1b, PIN1c, PIN1d, PIN2, PIN3A, PIN3B, PIN5C, PIN9, PLA2, PP2A1, PP2A2, PP2A4, PP2C53, PRR37, PTC1, PUL, Q0D3I7, Q0D8V3, Q0IY07, Q0JPS3, Q259U8, Q2HWG4, Q2RB59, Q5JL97, Q69VE0, Q6EUS5, Q6H4V4, Q6YVX7, Q7Y0A8, Q8H2X8, Q8W0F1, RAB5A, RAC5, RAC6, RAFTIN, RBE3, RBOHE, RCN1, RFL, RFT1, RGB1, RISBZ1, RL9, ROC1, RSL4, RSL6, RSL7, RSL9, SAPK10, SBE1, SBEI, SBEIII, SCP26, SE14, SMOS1, SNB, SPL13, SPL14, SPL16, SPL17, SRL2, SRS5, SS1, SSII-1, SSII-2, SSII-3, SSIIIA, TAWAWA1, TB1, TDL1A, TDR, TDR1, TF1, TIP2, TIR1, TPR1, TPR2, TPR3, TRX1, TUBA, UDT1, VPE1, VPS9A, WAXY, WOX3, WOX4, WRKY18, WRKY78, XXT1, YAB3, YAB4, YAB5, YAB7, bp-5, ebp-89, miR156a, miR156b, miR156c, miR156d, miR156e, miR156f, miR156g, miR156h, miR156i, miR156j, miR156k, miR156l, miR159a, miR172a, miR172b, miR172c, miR172d, miR390, miR393a, miR396b, miR396c, miR396d, miR397a, miR397b, miR529a, pgi, pho1
Oryza sativa Indica Group genes: BAK1, OsI_16145, OsI_21286, PP2A3